Reaction: NADH + Trans-3-cis-5-dodecenoyl-[acyl-carrier protein] = Cis-dodec-5-enoyl-[acyl-carrier protein] (n-C12:1) + NAD(+)
Not balanced or not checked.
Compounds:
- NADH (MNXM10; chebi:57945), C21H27N7O14P2, charge -2, SMILES NC(=O)C1=CN([C@@H]2O[C@H](COP(=O)([O-])OP(=O)([O-])OC[C@H]3O[C@@H](N4C=NC5=C4N=CN=C5N)[C@H](O)[C@@H]3O)[C@@H](O)[C@H]2O)C=CC1
- Trans-3-cis-5-dodecenoyl-[acyl-carrier protein] (MNXM5959; biggM:t3c5ddeceACP), C23H39N2O8PS*, charge -1, SMILES [*]OP(=O)([O-])OCC(C)(C)C(O)C(=O)NCCC(=O)NCCSC(=O)CC=C/C=C/CCCCCC
- Cis-dodec-5-enoyl-[acyl-carrier protein] (n-C12:1) (MNXM163784; biggM:cddec5eACP), C23H41N2O8PS*, charge -1, SMILES [*]OP(=O)([O-])OCC(C)(C)C(O)C(=O)NCCC(=O)NCCSC(=O)CCCC=CCCCCCC
- NAD(+) (MNXM8; chebi:57540), C21H26N7O14P2, charge -1, SMILES NC(=O)C1=CC=C[N+]([C@@H]2O[C@H](COP(=O)([O-])OP(=O)([O-])OC[C@H]3O[C@@H](N4C=NC5=C4N=CN=C5N)[C@H](O)[C@@H]3O)[C@@H](O)[C@H]2O)=C1

The same reaction in each source database:
- BiGG: Cis-dodec-5-enoyl-[acyl-carrier protein] (n-C12:1) + Nicotinamide adenine dinucleotide = H+ + Nicotinamide adenine dinucleotide - reduced + Trans-3-cis-5-dodecenoyl-[acyl-carrier protein]

Names: Enoyl-[acyl-carrier-protein] reductase (NADH) (n-C12:1); enoyl-[acyl-carrier-protein] reductase (NADH)
EC numbers: 1.3.1.9 (enoyl-[acyl-carrier-protein] reductase (NADH))
Source identifiers: BiGG EAR121x
MetaNetX MNXR97849
